MIBiG BGC0000243: nonactin, monactin, dinactin, trinactin and 1 more

Organism: Streptomyces griseus subsp. griseus (NCBI taxon 67263)
Biosynthetic class: PKS
Locus: AF263011.1
Annotation: completeness unknown, quality questionable.

Compounds
- nonactin: C40H64O12, 736.4398 Da; SMILES C[C@@H]1C[C@H]2CC[C@H](O2)[C@@H](C(=O)O[C@H](C[C@@H]3CC[C@@H](O3)[C@H](C(=O)O[C@@H](C[C@H]4CC[C@H](O4)[C@@H](C(=O)O[C@H](C[C@@H]5CC[C@@H](O5)[C@H](C(=O)O1)C)C)C)C)C)C)C; database ids pubchem:72519
- monactin: C41H66O12, 750.4554 Da; SMILES CC[C@@H]1C[C@H]2CC[C@H](O2)[C@@H](C(=O)O[C@H](C[C@@H]3CC[C@@H](O3)[C@H](C(=O)O[C@@H](C[C@H]4CC[C@H](O4)[C@@H](C(=O)O[C@H](C[C@@H]5CC[C@@H](O5)[C@H](C(=O)O1)C)C)C)C)C)C)C; database ids pubchem:15560592, npatlas:NPA005516
- dinactin: C42H68O12, 764.4711 Da; SMILES CCC1CC2CCC(O2)C(C(=O)OC(CC3CCC(O3)C(C(=O)OC(CC4CCC(O4)C(C(=O)OC(CC5CCC(O5)C(C(=O)O1)C)C)C)CC)C)C)C; database ids pubchem:248000, npatlas:NPA018232
- trinactin: C43H70O12, 778.4867 Da; SMILES CC[C@@H]1C[C@H]2CC[C@H](O2)[C@@H](C(=O)O[C@H](C[C@@H]3CC[C@@H](O3)[C@H](C(=O)O[C@@H](C[C@H]4CC[C@H](O4)[C@@H](C(=O)O[C@H](C[C@@H]5CC[C@@H](O5)[C@H](C(=O)O1)C)CC)C)CC)C)C)C; database ids pubchem:169021, npatlas:NPA006480
- tetranactin: C44H72O12, 792.5024 Da; SMILES CC[C@H]1C[C@@H]2CC[C@@H](O2)[C@H](C(=O)O[C@@H](C[C@H]3CC[C@H](O3)[C@@H](C(=O)O[C@H](C[C@@H]4CC[C@@H](O4)[C@H](C(=O)O[C@@H](C[C@H]5CC[C@H](O5)[C@@H](C(=O)O1)C)CC)C)CC)C)CC)C; database ids pubchem:441165, npatlas:NPA021202

Genes, in cluster order
- AAF81228.1 (177 aa, - strand): unknown
- AAF81229.1 (489 aa, - strand): unknown. predicted role: biosynthetic, additional; domains DAO
- AAF81230.1 (281 aa, - strand): inositol monophosphatase-like protein. predicted role: biosynthetic, additional
- AAF81231.1 (262 aa, + strand): enoyl-CoA hydratase-like protein. predicted role: biosynthetic, additional; domain order ECH
- AAF81232.1 (318 aa, + strand): ABC transporter ATP binding protein. predicted role: transport
- AAF81233.1 (268 aa, + strand): ABC transporter membrane protein
- AAF81234.1 (415 aa, + strand): type II beta-ketoacyl synthase. predicted role: biosynthetic, additional; domain order PKS_KS(Iterative-KS)
- AAF81235.1 (591 aa, + strand): glutaconate CoA-transferase-like protein
- AAF81236.1 (347 aa, + strand): type III beta-ketoacyl synthase-like protein. predicted role: biosynthetic, additional; domains fabH
- AAF81237.1 (345 aa, + strand): type III beta-ketoacyl synthase-like protein. predicted role: biosynthetic, additional; domains fabH
- AAF81238.1 (303 aa, + strand): putative beta-ketoacyl reductase. predicted role: biosynthetic, additional; domain order PKS_KR
- AAF81239.1 (274 aa, + strand): putative beta-ketoacyl reductase. predicted role: biosynthetic, additional; domain order PKS_KR

References: PMID 10858335